Organism: Homo sapiens
Source: PhosphoSitePlus regulatory sites

Modified sites with a known effect (1):
- S81 phosphorylation: PSAARGGsPLPGPAQ | function: enzymatic activity, induced | note: stimulates CDK2 kinase activity | PMID 25364462

Protein: CCNO (cyclin O)
Protein type: Cell cycle regulation; DNA repair, damage; EC 3.2.2.-; Hydrolase
UniProt: P22674
